OptFlux repository model EctoGEM-1.0: genome-scale metabolic model of an organism that the file does not name

The model has 1866 reactions, 2020 metabolites and 0 genes. Metabolites by compartment: cell 2020.

Subsystems (reactions, genes):
- Reactions with no subsystem: 1866, 0